3-hydroxyacyl-CoA dehydrogenase
Rhea reaction RHEA:22432

Enzyme classification: EC 1.1.1.35, 3-hydroxyacyl-CoA dehydrogenase
Equation: a (3S)-3-hydroxyacyl-CoA + NAD(+) = a 3-oxoacyl-CoA + NADH + H(+)
Left side:
- a (3S)-3-hydroxyacyl-CoA [(S)-3-hydroxyacyl-CoA(4−)]: CHEBI:57318; formula C24H35N7O18P3SR, charge -4; SMILES [1*][C@H](O)CC(=O)SCCNC(=O)CCNC(=O)[C@H](O)C(C)(C)COP(=O)([O-])OP(=O)([O-])OC[C@H]1O[C@@H](n2cnc3c(N)ncnc32)[C@H](O)[C@@H]1OP(=O)([O-])[O-]
- NAD(+) [NAD(1−)]: CHEBI:57540; formula C21H26N7O14P2, charge -1; SMILES NC(=O)c1ccc[n+]([C@@H]2O[C@H](COP(=O)([O-])OP(=O)([O-])OC[C@H]3O[C@@H](n4cnc5c(N)ncnc54)[C@H](O)[C@@H]3O)[C@@H](O)[C@H]2O)c1
Right side:
- a 3-oxoacyl-CoA [3-oxoacyl-CoA(4−)]: CHEBI:90726; formula C24H33N7O18P3SR, charge -4; SMILES *C(=O)CC(=O)SCCNC(=O)CCNC(=O)[C@H](O)C(C)(C)COP(=O)([O-])OP(=O)([O-])OC[C@H]1O[C@@H](n2cnc3c(N)ncnc32)[C@H](O)[C@@H]1OP(=O)([O-])[O-]
- NADH [NADH(2−)]: CHEBI:57945; formula C21H27N7O14P2, charge -2; SMILES NC(=O)C1=CN([C@@H]2O[C@H](COP(=O)([O-])OP(=O)([O-])OC[C@H]3O[C@@H](n4cnc5c(N)ncnc54)[C@H](O)[C@@H]3O)[C@@H](O)[C@H]2O)C=CC1
- H(+) [hydron]: CHEBI:15378; formula H, charge 1; SMILES [H+]
Reaction SMILES (left to right): [1*][C@H](O)CC(=O)SCCNC(=O)CCNC(=O)[C@H](O)C(C)(C)COP(=O)([O-])OP(=O)([O-])OC[C@H]1O[C@@H](N2C=NC3=C2N=CN=C3N)[C@H](O)[C@@H]1OP(=O)([O-])[O-].NC(=O)C1=CC=C[N+]([C@@H]2O[C@H](COP(=O)([O-])OP(=O)([O-])OC[C@H]3O[C@@H](N4C=NC5=C4N=CN=C5N)[C@H](O)[C@@H]3O)[C@@H](O)[C@H]2O)=C1>>*C(=O)CC(=O)SCCNC(=O)CCNC(=O)[C@H](O)C(C)(C)COP(=O)([O-])OP(=O)([O-])OC[C@H]1O[C@@H](N2C=NC3=C2N=CN=C3N)[C@H](O)[C@@H]1OP(=O)([O-])[O-].NC(=O)C1=CN([C@@H]2O[C@H](COP(=O)([O-])OP(=O)([O-])OC[C@H]3O[C@@H](N4C=NC5=C4N=CN=C5N)[C@H](O)[C@@H]3O)[C@@H](O)[C@H]2O)C=CC1.[H+]
Status: approved, chemically balanced.
Gene Ontology function: GO:0003857 (3S)-3-hydroxyacyl-CoA dehydrogenase (NAD+) activity
Cross-references: EcoCyc OHACYL-COA-DEHYDROG-RXN; MetaCyc OHACYL-COA-DEHYDROG-RXN; KEGG R01778
General form of 6 reaction(s):
- (3S)-3-hydroxyadipyl-CoA + NAD(+) = 3-oxoadipyl-CoA + NADH + H(+) (RHEA:34851)
- (3S)-hydroxytetradecanedioyl-CoA + NAD(+) = 3-oxotetradecanedioyl-CoA + NADH + H(+) (RHEA:40211)
- a long-chain (3S)-3-hydroxy fatty acyl-CoA + NAD(+) = a long-chain 3-oxo-fatty acyl-CoA + NADH + H(+) (RHEA:52656)
- a medium-chain (3S)-3-hydroxyacyl-CoA + NAD(+) = a medium-chain 3-oxoacyl-CoA + NADH + H(+) (RHEA:78919)
- a short-chain (3S)-3-hydroxyacyl-CoA + NAD(+) = a short-chain 3-oxoacyl-CoA + NADH + H(+) (RHEA:78923)
- a very-long-chain (3S)-hydroxyacyl-CoA + NAD(+) = a very-long-chain 3-oxoacyl-CoA + NADH + H(+) (RHEA:78927)

Enzymes curated in Swiss-Prot (226 proteins, 145 organisms):
- Arabidopsis thaliana (Mouse-ear cress): MFP2, Peroxisomal fatty acid beta-oxidation multifunctional protein MFP2 (Q9ZPI5; physiological direction left-to-right; experimental; PMID:16507084, PMID:20463021); AIM1, Peroxisomal fatty acid beta-oxidation multifunctional protein AIM1 (Q9ZPI6; experimental; PMID:20463021)
- Cucumis sativus (Cucumber): Glyoxysomal fatty acid beta-oxidation multifunctional protein MFP-a (Q39659; experimental; PMID:8051146)
- Drosophila melanogaster (Fruit fly): scu, 3-hydroxyacyl-CoA dehydrogenase type-2 (O18404; physiological direction left-to-right and right-to-left; experimental; PMID:12917011)
- Escherichia coli (strain K12): fadB, Fatty acid oxidation complex subunit alpha (P21177; by sequence model); fadJ, Fatty acid oxidation complex subunit alpha (P77399; experimental; PMID:12270828)
- Homo sapiens (Human): EHHADH, Peroxisomal bifunctional enzyme (Q08426; physiological direction left-to-right; experimental; PMID:15060085); HADH, Hydroxyacyl-coenzyme A dehydrogenase, mitochondrial (Q16836; experimental; PMID:10231530, PMID:11489939, PMID:16725361); HSD17B10, 3-hydroxyacyl-CoA dehydrogenase type-2 (Q99714; physiological direction left-to-right and right-to-left; experimental; PMID:10600649, PMID:12917011, PMID:25925575, PMID:26950678, PMID:9553139)
- Mus musculus (Mouse): Hsd17b10, 3-hydroxyacyl-CoA dehydrogenase type-2 (O08756; physiological direction left-to-right and right-to-left; by similarity); Hadh, Hydroxyacyl-coenzyme A dehydrogenase, mitochondrial (Q61425; by similarity); Ehhadh, Peroxisomal bifunctional enzyme (Q9DBM2; physiological direction left-to-right; experimental; PMID:17442273, PMID:24075987)
- Oryza sativa subsp. japonica (Rice): MFP, Peroxisomal fatty acid beta-oxidation multifunctional protein (Q8W1L6; experimental; PMID:11706039)
- Sus scrofa (Pig): HADH, Hydroxyacyl-coenzyme A dehydrogenase, mitochondrial (P00348; experimental; PMID:9593854)
- Acinetobacter baumannii (strain AB0057): fadB, Fatty acid oxidation complex subunit alpha (B7I3P1; by sequence model)
- Acinetobacter baumannii (strain AB307-0294): fadB, Fatty acid oxidation complex subunit alpha (B7H1I0; by sequence model)
- Acinetobacter baumannii (strain ACICU): fadB, Fatty acid oxidation complex subunit alpha (B2I2J9; by sequence model)
- Acinetobacter baumannii (strain AYE): fadB, Fatty acid oxidation complex subunit alpha (B0VE45; by sequence model)
- Acinetobacter baumannii (strain SDF): fadB, Fatty acid oxidation complex subunit alpha (B0VLX4; by sequence model)
- Acinetobacter baylyi (strain ATCC 33305 / BD413 / ADP1): fadB, Fatty acid oxidation complex subunit alpha (Q6FF68; by sequence model)
- Aeromonas hydrophila subsp. hydrophila (strain ATCC 7966 / DSM 30187 / BCRC 13018 / CCUG 14551 / JCM 1027 / KCTC 2358 / NCIMB 9240 / NCTC 8049): fadB, Fatty acid oxidation complex subunit alpha (A0KEL1; by sequence model)
- Aeromonas salmonicida (strain A449): fadB, Fatty acid oxidation complex subunit alpha (A4STF2; by sequence model)
- Aliivibrio fischeri (strain ATCC 700601 / ES114) (Vibrio fischeri): fadJ, Fatty acid oxidation complex subunit alpha (Q5E3U1; by sequence model); fadB, Fatty acid oxidation complex subunit alpha (Q5E8X6; by sequence model)
- Aliivibrio fischeri (strain MJ11) (Vibrio fischeri): fadB, Fatty acid oxidation complex subunit alpha (B5FEW8; by sequence model)
- Aliivibrio salmonicida (strain LFI1238) (Vibrio salmonicida (strain LFI1238)): fadB, Fatty acid oxidation complex subunit alpha (B6EGU2; by sequence model)
- Bacillus subtilis (strain 168): fadN, Probable 3-hydroxyacyl-CoA dehydrogenase (O32178)
- Bos taurus (Bovine): HSD17B10, 3-hydroxyacyl-CoA dehydrogenase type-2 (O02691; physiological direction left-to-right and right-to-left; by similarity)
- Brassica napus (Rape): Glyoxysomal fatty acid beta-oxidation multifunctional protein MFP-a (O49809; by similarity)
- Caenorhabditis elegans: F54C8.1, Probable 3-hydroxyacyl-CoA dehydrogenase F54C8.1 (P34439); B0272.3, Probable 3-hydroxyacyl-CoA dehydrogenase B0272.3 (P41938)
- Cavia porcellus (Guinea pig): EHHADH, Peroxisomal bifunctional enzyme (P55100; physiological direction left-to-right; by similarity)
- Citrobacter koseri (strain ATCC BAA-895 / CDC 4225-83 / SGSC4696): fadB, Fatty acid oxidation complex subunit alpha (A8ACZ4; by sequence model); fadJ, Fatty acid oxidation complex subunit alpha (A8ADP2; by sequence model)
- Colwellia psychrerythraea (strain 34H / ATCC BAA-681) (Vibrio psychroerythus): fadB, Fatty acid oxidation complex subunit alpha (Q489W3; by sequence model)
- Cronobacter sakazakii (strain ATCC BAA-894) (Enterobacter sakazakii): fadJ, Fatty acid oxidation complex subunit alpha (A7MH81; by sequence model); fadB, Fatty acid oxidation complex subunit alpha (A7MQP0; by sequence model)
- Danio rerio (Zebrafish) (Brachydanio rerio): ehhadh, Peroxisomal bifunctional enzyme (Q6NYL3; physiological direction left-to-right; by similarity)
- Deinococcus radiodurans (strain ATCC 13939 / DSM 20539 / JCM 16871 / CCUG 27074 / LMG 4051 / NBRC 15346 / NCIMB 9279 / VKM B-1422 / R1): DR_2477, Probable 3-hydroxyacyl-CoA dehydrogenase (P83589; by similarity)
- Dictyostelium discoideum (Social amoeba): mfeA, Peroxisomal multifunctional enzyme A (Q9NKW1)
- Ectopseudomonas mendocina (strain ymp) (Pseudomonas mendocina): fadB, Fatty acid oxidation complex subunit alpha (A4XSM8; by sequence model)
- Ectopseudomonas oleovorans (Pseudomonas oleovorans): fadB, Fatty acid oxidation complex subunit alpha (Q93Q12; by sequence model)
- Enterobacter cloacae: fadB, Fatty acid oxidation complex subunit alpha (Q9F0Y7; by sequence model)
- Enterobacter sp. (strain 638): fadJ, Fatty acid oxidation complex subunit alpha (A4WCW6; by sequence model); fadB, Fatty acid oxidation complex subunit alpha (A4WFX4; by sequence model)
- Escherichia coli (strain 55989 / EAEC): fadB, Fatty acid oxidation complex subunit alpha (B7L9A7; by sequence model); fadJ, Fatty acid oxidation complex subunit alpha (B7LBJ5; by sequence model)
- Escherichia coli (strain ATCC 8739 / DSM 1576 / NBRC 3972 / NCIMB 8545 / WDCM 00012 / Crooks): fadB, Fatty acid oxidation complex subunit alpha (B1IW61; by sequence model); fadJ, Fatty acid oxidation complex subunit alpha (B1IXA5; by sequence model)
- Escherichia coli (strain K12 / DH10B): fadJ, Fatty acid oxidation complex subunit alpha (B1X9L4; by sequence model); fadB, Fatty acid oxidation complex subunit alpha (B1XAK8; by sequence model)
- Escherichia coli (strain K12 / MC4100 / BW2952): fadJ, Fatty acid oxidation complex subunit alpha (C4ZVN2; by sequence model); fadB, Fatty acid oxidation complex subunit alpha (C5A020; by sequence model)
- Escherichia coli (strain SE11): fadB, Fatty acid oxidation complex subunit alpha (B6I4I6; by sequence model); fadJ, Fatty acid oxidation complex subunit alpha (B6I6Q4; by sequence model)
- Escherichia coli (strain SMS-3-5 / SECEC): fadB, Fatty acid oxidation complex subunit alpha (B1LM32; by sequence model); fadJ, Fatty acid oxidation complex subunit alpha (B1LME7; by sequence model)
- Escherichia coli (strain UTI89 / UPEC): fadB, Fatty acid oxidation complex subunit alpha (Q1R466; by sequence model); fadJ, Fatty acid oxidation complex subunit alpha (Q1R972; by sequence model)
- Escherichia coli O127:H6 (strain E2348/69 / EPEC): fadJ, Fatty acid oxidation complex subunit alpha (B7UFZ8; by sequence model); fadB, Fatty acid oxidation complex subunit alpha (B7UNH4; by sequence model)
- Escherichia coli O139:H28 (strain E24377A / ETEC): fadJ, Fatty acid oxidation complex subunit alpha (A7ZPF8; by sequence model); fadB, Fatty acid oxidation complex subunit alpha (A7ZU51; by sequence model)
- Escherichia coli O157:H7: fadB, Fatty acid oxidation complex subunit alpha (Q8X8I2; by sequence model); fadJ, Fatty acid oxidation complex subunit alpha (Q8XCP2; by sequence model)
- Escherichia coli O157:H7 (strain EC4115 / EHEC): fadJ, Fatty acid oxidation complex subunit alpha (B5YXY4; by sequence model); fadB, Fatty acid oxidation complex subunit alpha (B5YY93; by sequence model)
- Escherichia coli O17:K52:H18 (strain UMN026 / ExPEC): fadJ, Fatty acid oxidation complex subunit alpha (B7N5V2; by sequence model); fadB, Fatty acid oxidation complex subunit alpha (B7NFE7; by sequence model)
- Escherichia coli O1:K1 / APEC: fadJ, Fatty acid oxidation complex subunit alpha (A1ADI8; by sequence model)
- Escherichia coli O45:K1 (strain S88 / ExPEC): fadJ, Fatty acid oxidation complex subunit alpha (B7MGV7; by sequence model); fadB, Fatty acid oxidation complex subunit alpha (B7MHD1; by sequence model)
- Escherichia coli O6:H1 (strain CFT073 / ATCC 700928 / UPEC): fadB, Fatty acid oxidation complex subunit alpha (Q8FBI2; by sequence model); fadJ, Fatty acid oxidation complex subunit alpha (Q8FFG4; by sequence model)
- Escherichia coli O6:K15:H31 (strain 536 / UPEC): fadB, Fatty acid oxidation complex subunit alpha (Q0TAL0; by sequence model); fadJ, Fatty acid oxidation complex subunit alpha (Q0TFA6; by sequence model)
- Escherichia coli O7:K1 (strain IAI39 / ExPEC): fadJ, Fatty acid oxidation complex subunit alpha (B7NP24; by sequence model); fadB, Fatty acid oxidation complex subunit alpha (B7NV20; by sequence model)
- Escherichia coli O8 (strain IAI1): fadB, Fatty acid oxidation complex subunit alpha (B7M649; by sequence model); fadJ, Fatty acid oxidation complex subunit alpha (B7M6M2; by sequence model)
- Escherichia coli O81 (strain ED1a): fadJ, Fatty acid oxidation complex subunit alpha (B7MY16; by sequence model); fadB, Fatty acid oxidation complex subunit alpha (B7N2F2; by sequence model)
- Escherichia coli O9:H4 (strain HS): fadJ, Fatty acid oxidation complex subunit alpha (A8A2L0; by sequence model); fadB, Fatty acid oxidation complex subunit alpha (A8A6V1; by sequence model)
- Escherichia fergusonii (strain ATCC 35469 / DSM 13698 / CCUG 18766 / IAM 14443 / JCM 21226 / LMG 7866 / NBRC 102419 / NCTC 12128 / CDC 0568-73): fadJ, Fatty acid oxidation complex subunit alpha (B7LLD0; by sequence model); fadB, Fatty acid oxidation complex subunit alpha (B7LTY9; by sequence model)
- Idiomarina loihiensis (strain ATCC BAA-735 / DSM 15497 / L2-TR): fadB, Fatty acid oxidation complex subunit alpha (Q5QXH7; by sequence model); fadJ, Fatty acid oxidation complex subunit alpha (Q5QXM1; by sequence model)
- Klebsiella pneumoniae subsp. pneumoniae (strain ATCC 700721 / MGH 78578): fadJ, Fatty acid oxidation complex subunit alpha (A6TC19; by sequence model); fadB, Fatty acid oxidation complex subunit alpha (A6TGM4; by sequence model)
- Klebsiella variicola (strain 342) (Klebsiella pneumoniae): fadJ, Fatty acid oxidation complex subunit alpha (B5XVW2; by sequence model); fadB, Fatty acid oxidation complex subunit alpha (B5XYH0; by sequence model)
- Pectobacterium atrosepticum (strain SCRI 1043 / ATCC BAA-672) (Erwinia carotovora subsp. atroseptica): fadJ, Fatty acid oxidation complex subunit alpha (Q6D2L7; by sequence model); fadB, Fatty acid oxidation complex subunit alpha (Q6DAP5; by sequence model)
- Pectobacterium carotovorum subsp. carotovorum (strain PC1): fadJ, Fatty acid oxidation complex subunit alpha (C6DAL7; by sequence model)
- Photobacterium profundum (strain SS9): fadJ, Fatty acid oxidation complex subunit alpha (Q6LTK3; by sequence model); fadB, Fatty acid oxidation complex subunit alpha (Q6LW06; by sequence model)
- Photorhabdus laumondii subsp. laumondii (strain DSM 15139 / CIP 105565 / TT01) (Photorhabdus luminescens subsp. laumondii): fadB, Fatty acid oxidation complex subunit alpha (Q7MZ92; by sequence model); fadJ, Fatty acid oxidation complex subunit alpha (Q7N288; by sequence model)
- Pongo abelii (Sumatran orangutan) (Pongo pygmaeus abelii): EHHADH, Peroxisomal bifunctional enzyme (Q5R5M8; physiological direction left-to-right; by similarity)
- Pseudomonas aeruginosa (strain ATCC 15692 / DSM 22644 / CIP 104116 / JCM 14847 / LMG 12228 / 1C / PRS 101 / PAO1): fadB, Fatty acid oxidation complex subunit alpha (Q9HZJ2; by sequence model)
- Pseudomonas aeruginosa (strain LESB58): fadB, Fatty acid oxidation complex subunit alpha (B7UYR6; by sequence model)
- Pseudomonas aeruginosa (strain UCBPP-PA14): fadB, Fatty acid oxidation complex subunit alpha (Q02PH8; by sequence model)
- Pseudomonas entomophila (strain DSM 28517 / CCUG 61470 / CECT 7985 / L48): fadB, Fatty acid oxidation complex subunit alpha (Q1I7D4; by sequence model)
- Pseudomonas fluorescens (strain ATCC BAA-477 / NRRL B-23932 / Pf-5): fadB, Fatty acid oxidation complex subunit alpha (Q4KFC4; by sequence model)
- Pseudomonas fluorescens (strain Pf0-1): fadB, Fatty acid oxidation complex subunit alpha (Q3K9D8; by sequence model)
- Pseudomonas fluorescens (strain SBW25): fadB, Fatty acid oxidation complex subunit alpha (C3K613; by sequence model)
- Pseudomonas fragi: fadB, Fatty acid oxidation complex subunit alpha (P28793; by sequence model)
- Pseudomonas paraeruginosa (strain DSM 24068 / PA7) (Pseudomonas aeruginosa (strain PA7)): fadB, Fatty acid oxidation complex subunit alpha (A6V382; by sequence model)
- Pseudomonas putida (Arthrobacter siderocapsulatus): fadB, Fatty acid oxidation complex subunit alpha (Q9AHY3; by sequence model)
- Pseudomonas putida (strain ATCC 47054 / DSM 6125 / CFBP 8728 / NCIMB 11950 / KT2440): fadB, Fatty acid oxidation complex subunit alpha (Q88L02; by sequence model)
- Pseudomonas putida (strain ATCC 700007 / DSM 6899 / JCM 31910 / BCRC 17059 / LMG 24140 / F1): fadB, Fatty acid oxidation complex subunit alpha (A5W6H0; by sequence model)
- Pseudomonas putida (strain GB-1): fadB, Fatty acid oxidation complex subunit alpha (B0KH74; by sequence model)
- Pseudomonas putida (strain W619): fadB, Fatty acid oxidation complex subunit alpha (B1J5A5; by sequence model)
- Pseudomonas savastanoi pv. phaseolicola (strain 1448A / Race 6) (Pseudomonas syringae pv. phaseolicola (strain 1448A / Race 6)): fadB, Fatty acid oxidation complex subunit alpha (Q48GW3; by sequence model)
- Pseudomonas syringae pv. syringae (strain B728a): fadB, Fatty acid oxidation complex subunit alpha (Q4ZRA0; by sequence model)
- Pseudomonas syringae pv. tomato (strain ATCC BAA-871 / DC3000): fadB, Fatty acid oxidation complex subunit alpha (Q87ZB2; by sequence model)
- Psychrobacter arcticus (strain DSM 17307 / VKM B-2377 / 273-4): fadB, Fatty acid oxidation complex subunit alpha (Q4FQC6; by sequence model)
- Psychrobacter cryohalolentis (strain ATCC BAA-1226 / DSM 17306 / VKM B-2378 / K5): fadB, Fatty acid oxidation complex subunit alpha (Q1Q8J9; by sequence model)
- Psychrobacter sp. (strain PRwf-1): fadB, Fatty acid oxidation complex subunit alpha (A5WH99; by sequence model)
- Rattus norvegicus (Rat): Hsd17b10, 3-hydroxyacyl-CoA dehydrogenase type-2 (O70351; physiological direction left-to-right and right-to-left; by similarity); Ehhadh, Peroxisomal bifunctional enzyme (P07896; physiological direction left-to-right; by similarity); Hadh, Hydroxyacyl-coenzyme A dehydrogenase, mitochondrial (Q9WVK7; by similarity)
- Rickettsia felis (strain ATCC VR-1525 / URRWXCal2) (Rickettsia azadi): RF_0890, Putative fatty acid oxidation complex trifunctional enzyme (Q4UL32)
- Rickettsia prowazekii (strain Madrid E): RP560, Putative fatty acid oxidation complex trifunctional enzyme (Q9ZCZ1)
- Rickettsia typhi (strain ATCC VR-144 / Wilmington): RT0547, Putative fatty acid oxidation complex trifunctional enzyme (Q68WH7)
- Salmonella agona (strain SL483): fadJ, Fatty acid oxidation complex subunit alpha (B5EZR9; by sequence model); fadB, Fatty acid oxidation complex subunit alpha (B5EZW0; by sequence model)
- Salmonella choleraesuis (strain SC-B67): fadB, Fatty acid oxidation complex subunit alpha (Q57HM6; by sequence model); fadJ, Fatty acid oxidation complex subunit alpha (Q57LW6; by sequence model)
- Salmonella dublin (strain CT_02021853): fadJ, Fatty acid oxidation complex subunit alpha (B5FPN1; by sequence model)
- Salmonella enteritidis PT4 (strain P125109): fadB, Fatty acid oxidation complex subunit alpha (B5QW85; by sequence model); fadJ, Fatty acid oxidation complex subunit alpha (B5R3R9; by sequence model)
- Salmonella gallinarum (strain 287/91 / NCTC 13346): fadJ, Fatty acid oxidation complex subunit alpha (B5RCL3; by sequence model); fadB, Fatty acid oxidation complex subunit alpha (B5RFL6; by sequence model)
- Salmonella heidelberg (strain SL476): fadJ, Fatty acid oxidation complex subunit alpha (B4TCA8; by sequence model)
- Salmonella newport (strain SL254): fadB, Fatty acid oxidation complex subunit alpha (B4SZ85; by sequence model); fadJ, Fatty acid oxidation complex subunit alpha (B4SZR0; by sequence model)
- Salmonella paratyphi A (strain AKU_12601): fadJ, Fatty acid oxidation complex subunit alpha (B5BBA1; by sequence model); fadB, Fatty acid oxidation complex subunit alpha (B5BIZ0; by sequence model)
- Salmonella paratyphi A (strain ATCC 9150 / SARB42): fadJ, Fatty acid oxidation complex subunit alpha (Q5PCX6; by sequence model); fadB, Fatty acid oxidation complex subunit alpha (Q5PKQ2; by sequence model)
- Salmonella paratyphi B (strain ATCC BAA-1250 / SPB7): fadB, Fatty acid oxidation complex subunit alpha (A9MYB0; by sequence model); fadJ, Fatty acid oxidation complex subunit alpha (A9N453; by sequence model)
- Salmonella schwarzengrund (strain CVM19633): fadB, Fatty acid oxidation complex subunit alpha (B4TNZ1; by sequence model); fadJ, Fatty acid oxidation complex subunit alpha (B4TQC2; by sequence model)
- Salmonella typhi: fadB, Fatty acid oxidation complex subunit alpha (Q8Z3C6; by sequence model); fadJ, Fatty acid oxidation complex subunit alpha (Q8Z4Z0; by sequence model)
- Salmonella typhimurium (strain LT2 / SGSC1412 / ATCC 700720): fadJ, Fatty acid oxidation complex subunit alpha (Q8ZNA7; by sequence model); fadB, Fatty acid oxidation complex subunit alpha (Q9L6L5; by sequence model)
- Serratia proteamaculans (strain 568): fadB, Fatty acid oxidation complex subunit alpha (A8G8D1; by sequence model); fadJ, Fatty acid oxidation complex subunit alpha (A8GH86; by sequence model)
- Shewanella amazonensis (strain ATCC BAA-1098 / SB2B): fadB, Fatty acid oxidation complex subunit alpha (A1S1I8; by sequence model); fadJ, Fatty acid oxidation complex subunit alpha (A1S7L6; by sequence model)
- Shewanella baltica (strain OS155 / ATCC BAA-1091): fadB, Fatty acid oxidation complex subunit alpha (A3CYJ4; by sequence model); fadJ, Fatty acid oxidation complex subunit alpha (A3D684; by sequence model)
- Shewanella baltica (strain OS185): fadB, Fatty acid oxidation complex subunit alpha (A6WHA0; by sequence model); fadJ, Fatty acid oxidation complex subunit alpha (A6WQ25; by sequence model)
- Shewanella baltica (strain OS195): fadB, Fatty acid oxidation complex subunit alpha (A9KU91; by sequence model)
- Shewanella baltica (strain OS223): fadB, Fatty acid oxidation complex subunit alpha (B8E3R3; by sequence model)
- Shewanella frigidimarina (strain NCIMB 400): fadJ, Fatty acid oxidation complex subunit alpha (Q07ZP8; by sequence model); fadB, Fatty acid oxidation complex subunit alpha (Q08A39; by sequence model)
- Shewanella halifaxensis (strain HAW-EB4): fadJ, Fatty acid oxidation complex subunit alpha (B0TL21; by sequence model); fadB, Fatty acid oxidation complex subunit alpha (B0TLB9; by sequence model)
- Shewanella loihica (strain ATCC BAA-1088 / PV-4): fadB, Fatty acid oxidation complex subunit alpha (A3Q8U4; by sequence model); fadJ, Fatty acid oxidation complex subunit alpha (A3QFP3; by sequence model)
- Shewanella oneidensis (strain ATCC 700550 / JCM 31522 / CIP 106686 / LMG 19005 / NCIMB 14063 / MR-1): fadJ, Fatty acid oxidation complex subunit alpha (Q8ECP7; by sequence model); fadB, Fatty acid oxidation complex subunit alpha (Q8EKR9; by sequence model)
- Shewanella pealeana (strain ATCC 700345 / ANG-SQ1): fadB, Fatty acid oxidation complex subunit alpha (A8GYG0; by sequence model)
- Shewanella piezotolerans (strain WP3 / JCM 13877): fadB, Fatty acid oxidation complex subunit alpha (B8CH91; by sequence model)
- Shewanella putrefaciens (strain CN-32 / ATCC BAA-453): fadB, Fatty acid oxidation complex subunit alpha (A4Y1B6; by sequence model); fadJ, Fatty acid oxidation complex subunit alpha (A4Y897; by sequence model)
- Shewanella sediminis (strain HAW-EB3): fadB, Fatty acid oxidation complex subunit alpha (A8FP63; by sequence model)
- Shewanella sp. (strain ANA-3): fadB, Fatty acid oxidation complex subunit alpha (A0KR50; by sequence model); fadJ, Fatty acid oxidation complex subunit alpha (A0KV76; by sequence model)
- Shewanella sp. (strain MR-4): fadJ, Fatty acid oxidation complex subunit alpha (Q0HKD1; by sequence model); fadB, Fatty acid oxidation complex subunit alpha (Q0HPB7; by sequence model)
- Shewanella sp. (strain MR-7): fadJ, Fatty acid oxidation complex subunit alpha (Q0HWN3; by sequence model); fadB, Fatty acid oxidation complex subunit alpha (Q0I0T3; by sequence model)
- Shewanella sp. (strain W3-18-1): fadB, Fatty acid oxidation complex subunit alpha (A1RDW6; by sequence model); fadJ, Fatty acid oxidation complex subunit alpha (A1RI92; by sequence model)
- Shewanella woodyi (strain ATCC 51908 / MS32): fadB, Fatty acid oxidation complex subunit alpha (B1KCZ3; by sequence model)
- Shigella boydii serotype 18 (strain CDC 3083-94 / BS512): fadB, Fatty acid oxidation complex subunit alpha (B2TVJ5; by sequence model); fadJ, Fatty acid oxidation complex subunit alpha (B2TWV4; by sequence model)
- Shigella boydii serotype 4 (strain Sb227): fadJ, Fatty acid oxidation complex subunit alpha (Q31YB7; by sequence model)
- Shigella dysenteriae serotype 1 (strain Sd197): fadB, Fatty acid oxidation complex subunit alpha (Q32A21; by sequence model); fadJ, Fatty acid oxidation complex subunit alpha (Q32DJ4; by sequence model)
- Shigella flexneri: fadB, Fatty acid oxidation complex subunit alpha (Q83PG1; by sequence model); fadJ, Fatty acid oxidation complex subunit alpha (Q83QQ0; by sequence model)
- Shigella flexneri serotype 5b (strain 8401): fadB, Fatty acid oxidation complex subunit alpha (Q0SZ36; by sequence model); fadJ, Fatty acid oxidation complex subunit alpha (Q0T2E6; by sequence model)
- Shigella sonnei (strain Ss046): fadB, Fatty acid oxidation complex subunit alpha (Q3YVC1; by sequence model); fadJ, Fatty acid oxidation complex subunit alpha (Q3YZM2; by sequence model)
- Stutzerimonas stutzeri (strain A1501) (Pseudomonas stutzeri): fadB, Fatty acid oxidation complex subunit alpha (A4VKA3; by sequence model)
- Syntrophomonas wolfei subsp. wolfei (strain DSM 2245B / Goettingen): Swol_1935, 3-hydroxybutyryl-CoA dehydrogenase (Q0AVM2; curator inference; PMID:23468890)
- Vibrio atlanticus (strain LGP32) (Vibrio splendidus (strain Mel32)): fadB, Fatty acid oxidation complex subunit alpha (B7VGL4; by sequence model)
- Vibrio campbellii (strain ATCC BAA-1116): fadJ, Fatty acid oxidation complex subunit alpha (A7MS61; by sequence model); fadB, Fatty acid oxidation complex subunit alpha (A7N1D2; by sequence model)
- Vibrio cholerae serotype O1 (strain ATCC 39315 / El Tor Inaba N16961): fadB, Fatty acid oxidation complex subunit alpha (Q9KNI1; by sequence model); fadJ, Fatty acid oxidation complex subunit alpha (Q9KT58; by sequence model)
- Vibrio cholerae serotype O1 (strain ATCC 39541 / Classical Ogawa 395 / O395): fadJ, Fatty acid oxidation complex subunit alpha (A5F2P2; by sequence model); fadB, Fatty acid oxidation complex subunit alpha (A5F465; by sequence model)
- Vibrio cholerae serotype O1 (strain M66-2): fadB, Fatty acid oxidation complex subunit alpha (C3LSI3; by sequence model)
- Vibrio parahaemolyticus serotype O3:K6 (strain RIMD 2210633): fadJ, Fatty acid oxidation complex subunit alpha (Q87MM3; by sequence model); fadB, Fatty acid oxidation complex subunit alpha (Q87TN9; by sequence model)
- Vibrio vulnificus (strain CMCP6): fadJ, Fatty acid oxidation complex subunit alpha (Q8DB47; by sequence model); fadB, Fatty acid oxidation complex subunit alpha (Q8DDK6; by sequence model)
- Vibrio vulnificus (strain YJ016): fadJ, Fatty acid oxidation complex subunit alpha (Q7MIS5; by sequence model); fadB, Fatty acid oxidation complex subunit alpha (Q7MQH9; by sequence model)
- Yersinia enterocolitica serotype O:8 / biotype 1B (strain NCTC 13174 / 8081): fadB, Fatty acid oxidation complex subunit alpha (A1JIG4; by sequence model); fadJ, Fatty acid oxidation complex subunit alpha (A1JK30; by sequence model)
- Yersinia pestis: fadB, Fatty acid oxidation complex subunit alpha (Q8ZAN0; by sequence model); fadJ, Fatty acid oxidation complex subunit alpha (Q8ZD45; by sequence model)
- Yersinia pestis (strain Pestoides F): fadJ, Fatty acid oxidation complex subunit alpha (A4TM82; by sequence model); fadB, Fatty acid oxidation complex subunit alpha (A4TR27; by sequence model)
- Yersinia pestis bv. Antiqua (strain Angola): fadB, Fatty acid oxidation complex subunit alpha (A9R754; by sequence model)
- Yersinia pestis bv. Antiqua (strain Antiqua): fadB, Fatty acid oxidation complex subunit alpha (Q1C2C4; by sequence model); fadJ, Fatty acid oxidation complex subunit alpha (Q1C660; by sequence model)
- Yersinia pestis bv. Antiqua (strain Nepal516): fadJ, Fatty acid oxidation complex subunit alpha (Q1CHK2; by sequence model); fadB, Fatty acid oxidation complex subunit alpha (Q1CN99; by sequence model)
- Yersinia pseudotuberculosis serotype I (strain IP32953): fadJ, Fatty acid oxidation complex subunit alpha (Q668V1; by sequence model); fadB, Fatty acid oxidation complex subunit alpha (Q66FR8; by sequence model)
- Yersinia pseudotuberculosis serotype IB (strain PB1/+): fadB, Fatty acid oxidation complex subunit alpha (B2K0Z6; by sequence model)
- Yersinia pseudotuberculosis serotype O:1b (strain IP 31758): fadB, Fatty acid oxidation complex subunit alpha (A7FDF2; by sequence model); fadJ, Fatty acid oxidation complex subunit alpha (A7FGK1; by sequence model)
- Yersinia pseudotuberculosis serotype O:3 (strain YPIII): fadB, Fatty acid oxidation complex subunit alpha (B1JP63; by sequence model)

Literature: PMID:13163047, PMID:12917011, PMID:13115428, PMID:11706039, PMID:13499396
